EC 1.4.3.4: monoamine oxidase

Reaction catalysed:
- a secondary aliphatic amine + O2 + H2O = a primary amine + an aldehyde + H2O2
Other names: adrenaline oxidase; amine oxidase; amine oxidase (flavin-containing); tyraminase; tyramine oxidase
Comments:
- Catalyzes the oxidative deamination of neurotransmitters and biogenic amines.
- Acts on primary amines, and also on some secondary and tertiary amines.
- It differs from EC 1.4.3.21, as it can oxidize secondary and tertiary amines but not methylamine.
- Inhibited by acetylenic compounds such as chlorgyline, 1-deprenyl and pargyline but, unlike EC 1.4.3.21 and EC 1.4.3.22, it is not inhibited by semicarbazide.
- Formerly EC 1.4.3.9.
Class: Oxidoreductases (EC 1.-.-.-) > Acting on the CH-NH2 group of donors (EC 1.4.-.-) > With oxygen as acceptor (EC 1.4.3.-)
Rhea reactions: a secondary aliphatic amine + O2 + H2O = a primary amine + an aldehyde + H2O2 (RHEA:26414)
Cofactors recorded on its proteins: FAD (23)

Swiss-Prot proteins (23 in 14 organisms):
- Aspergillus niger: maoN (P46882)
- Bos taurus (Bovine): MAOA (P21398), MAOB (P56560)
- Canis lupus familiaris (Dog) (Canis familiaris): MAOA (P58027), MAOB (Q7YRB7)
- Cavia porcellus (Guinea pig): MAOB (P58028)
- Danio rerio (Zebrafish) (Brachydanio rerio): mao (Q6NSN2)
- Dictyostelium discoideum (Social amoeba): maoA (Q54IT3), maoB-1 (Q556K3), maoC-1 (Q556K4)
- Equus caballus (Horse): MAOA (Q5NU32)
- Homo sapiens (Human): MAOA (P21397), MAOB (P27338)
- Mus musculus (Mouse): Maoa (Q64133), Maob (Q8BW75)
- Oncorhynchus mykiss (Rainbow trout) (Salmo gairdneri): mao (P49253)
- Ovis aries (Sheep): MAOA (O18851)
- Pongo abelii (Sumatran orangutan) (Pongo pygmaeus abelii): MAOA (Q5RE60), MAOB (Q5RE98)
- Rattus norvegicus (Rat): Maoa (P21396), Maob (P19643)
- Sus scrofa (Pig): MAOA (Q6Q2J0), MAOB (Q6PLK3)
